Idebenone and Resveratrol Extend Lifespan and Improve Motor Function of HtrA2 Knockout Mice
Idebenone and Resveratrol Extend Lifespan and Improve Motor Function of HtrA2 Knockout Mice. Ellen Gerhardt, et al. PLoS One. 2011;6(12):e28855. PMC3242749, F4

The existence of HtrA2 appears to be crucial for disease progression characterized by mitochondrial dysfunction, which contributes to neuronal cell death via up-regulation of the transcription factors ATF4 and CHOP. CHOP is known to repress Bcl2 (pro-survival) gene expression, which increases the proportion of pro-apoptotic Bcl2 proteins such as Bax. Oxidative stress also leads to an up-regulation of the pro-apoptotic Bcl2- protein Noxa, which can be activated by the transcription factor p53. Noxa exerts its pro-apoptotic function by neutralizing the pro-survival Bcl2 protein Mcl1/Al, thereby facilitating the activation of Bax/Bak proteins. CHOP is also known to regulate the extrinstic apoptotic signaling pathway by activating Death Receptor 5 (DR5), a member of the TNFR superfamily, by binding to its promoter region. Idebenone excerts anti-apoptotic effects on CHOP- and Noxa activation downstream of ATF4 and p53, respectively. Idebenone induces also anti-apoptotic effects on DR5 expression. Reseveratrol has been shown to reduce the expression of Bax, downstream of the CHOP- and Noxa activation cascades. Pro-apoptotic factors placed in grey boxes and anti-apoptotic factors placed in white boxes. Antioxidant compounds, used in this study, placed in white boxes with double lines, dashed lines stay for dependent interactions known from literature, solid lines represent dependent interactions drawing from experimental data shown her.

Possible Homo sapiens genes, matched automatically to the figure's text: HTRA2, ATF4, BCL2, BID, BAX
